Anabolic stimuli in the form of amino acids, growth factors (insulin, IGF-1), and exercise (not shown) act through the mTOR and Akt signaling pathways
Role and potential mechanisms of anabolic resistance in sarcopenia. Prashanth H. Haran, et al. J Cachexia Sarcopenia Muscle. 2012 Sep;3(3):157-162. PMC3424190, F1

Anabolic stimuli in the form of amino acids, growth factors (insulin, IGF-1), and exercise (not shown) act through the mTOR and Akt signaling pathways. mTORC1 is responsible for the phosphorylation and activation of S6K1 and phosphorylation and inactivation of 4E-BP1. It results in ribosome biogenesis, increase in translational efficiency, and heightened MPS. The energy sensor AMPK inhibits this pathway, and is active when the AMP/ATP ratio is high. Growth factor stimulates activation of the PI3K pathway as well as mTORC2; both eventually activate Akt, which can inhibit stress signaling and apoptosis through inactivation of FOXO1/O3 transcription factors. Akt also plays a role in carbohydrate metabolism. P phosphorylation, activation or inactivation; PI3K phosphoinositide 3 kinase; Akt protein kinase B; FOXO forkhead protein box O; AMPK AMP-activated kinase; 4E-BP1 eIF4E-binding protein 1; S6K1 S6 kinase 1

Possible Homo sapiens genes, matched automatically to the figure's text: IGF1, CRTC2, PRKAA1, PRKAA2, PRKAB1, PRKAB2, PRKAG1, PRKAG2, PRKAG3
